# Indacaterol and mometasone furoate
KEGG drug D11862
Also called: Atectura (TN)

[Properties]
- Component: (Indacaterol acetate | Indacaterol | Indacaterol maleate), Mometasone furoate

[Efficacy]
- Antiasthmatic

[Classification]
- Anatomical Therapeutic Chemical (ATC) classification > R RESPIRATORY SYSTEM > R03 DRUGS FOR OBSTRUCTIVE AIRWAY DISEASES > R03A ADRENERGICS, INHALANTS > R03AK Adrenergics in combination with corticosteroids or other drugs, excl. anticholinergics > R03AK14 Indacaterol and mometasone
- Therapeutic category of drugs in Japan > 2  Agents affecting individual organs > 22  Respiratory organ agents > 229  Miscellaneous > 2290  Miscellaneous
- New drug approvals in Europe [br08329.html] > European public assessment reports (EPAR) authorised medicine
- New drug approvals in Japan [br08318.html] > Drugs with new active ingredients

[Comment]
- Therapeutic category: 2290
- ATC code: R03AK14
- Product: D11862<JP>

[Cross-references]
- PubChem: 433774537
